Organism: Homo sapiens
Category: Metabolite Pathway / Metabolic

Summary
Phosphatidylcholines (PC) are a class of phospholipids that incorporate a phosphocholine headgroup into a diacylglycerol backbone. They are the most abundant phospholipid in eukaryotic cell membranes and has both structural and signalling roles. In eukaryotes, there exist two phosphatidylcholine biosynthesis pathways: the Kennedy pathway and the methylation pathway. The Kennedy pathway begins with the direct phosphorylation of free choline into phosphocholine followed by conversion into CDP-choline and subsequently phosphatidylcholine. It is the major synthesis route in animals. The methylation pathway involves the 3 successive methylations of phosphatidylethanolamine to form phosphatidylcholine. The first reaction of the Kennedy pathway involves the cytosol-localized enzyme choline/ethanolamine kinase catalyzing the conversion of choline into phosphocholine. Second, choline-phosphate cytidylyltransferase, localized to the endoplasmic reticulum membrane, catalyzes the conversion of phosphocholine to CDP-choline. Last, choline/ethanolaminephosphotransferase catalyzes phosphatidylcholine biosynthesis from CDP-choline. It requires either magnesium or manganese ions as cofactors. A parallel Kennedy pathway forms phosphatidylethanolamine from ethanolamine - the only difference being a different enzyme, ethanolamine-phosphate cytidylyltransferase, catalyzing the second step. Phosphatidylethanolamine is also synthesized from phosphatidylserine in the mitochondrial membrane by phosphatidylserine decarboxylase. Phosphatidylethanolamine funnels into the methylation pathway in which phosphatidylethanolamine N-methyltransferase (PEMT) then catalyzes three sequential N-methylation steps to convert phosphatidylethanolamine to phosphatidylcholine. PEMT uses S-adenosyl-L-methionine as a methyl donor.

Reactions
1. PS(9D5/11D5) => PE(9D5/11D5) + Carbon dioxide; catalysed by Phosphatidylserine decarboxylase proenzyme (PISD)
2. PE(9D5/11D5) + S-Adenosylmethionine => S-Adenosylhomocysteine + PE-NMe(9D5/11D5); catalysed by Phosphatidylethanolamine N-methyltransferase (PEMT)
3. S-Adenosylmethionine + PE-NMe(9D5/11D5) => S-Adenosylhomocysteine + PE-NMe2(9D5/11D5); catalysed by Phosphatidylethanolamine N-methyltransferase (PEMT); EC 2.1.1.71
4. PE-NMe2(9D5/11D5) + S-Adenosylmethionine => PC(9D5/11D5) + S-Adenosylhomocysteine; catalysed by Phosphatidylethanolamine N-methyltransferase (PEMT); EC 2.1.1.71
5. Ethanolamine + Adenosine triphosphate => Adenosine diphosphate + Hydrogen Ion + O-Phosphoethanolamine; catalysed by Choline kinase alpha (CHKA); EC 2.7.1.82
6. Cytidine triphosphate + O-Phosphoethanolamine => CDP-Ethanolamine + Pyrophosphate; catalysed by Ethanolamine-phosphate cytidylyltransferase (PCYT2); EC 2.7.7.14
7. DG(9D5/11D5/0:0) + CDP-Ethanolamine => Cytidine monophosphate + PE(9D5/11D5); catalysed by Choline/ethanolaminephosphotransferase 1 (CEPT1)
8. Choline + Adenosine triphosphate => Adenosine diphosphate + Phosphorylcholine; catalysed by Choline kinase alpha (CHKA)
9. Cytidine triphosphate + Phosphorylcholine => CDP-Choline + Pyrophosphate; catalysed by Choline-phosphate cytidylyltransferase A (PCYT1A); EC 2.7.7.15
10. DG(9D5/11D5/0:0) + CDP-Choline => Cytidine monophosphate + PC(9D5/11D5) + Hydrogen Ion; catalysed by Choline/ethanolaminephosphotransferase 1 (CEPT1)

Proteins
Phosphatidylethanolamine N-methyltransferase (PEMT, Q9UBM1); Phosphatidylserine decarboxylase proenzyme (PISD, Q9UG56); Ethanolamine-phosphate cytidylyltransferase (PCYT2, Q99447); Choline/ethanolaminephosphotransferase 1 (CEPT1, Q9Y6K0); Choline kinase alpha (CHKA, P35790); Choline-phosphate cytidylyltransferase A (PCYT1A, P49585)

Metabolites
Adenosine diphosphate; Adenosine triphosphate; CDP-Choline; CDP-Ethanolamine; Carbon dioxide; Choline; Cytidine monophosphate; Cytidine triphosphate; DG(9D5/11D5/0:0); Ethanolamine; Hydrogen Ion; O-Phosphoethanolamine; PC(9D5/11D5); PE(9D5/11D5); PE-NMe(9D5/11D5); PE-NMe2(9D5/11D5); PS(9D5/11D5); Phosphorylcholine; Pyrophosphate; S-Adenosylhomocysteine; S-Adenosylmethionine

References
PMID 19915674, PMID 22791820, PMID 10893425, PMID 24387990, PMID 24387991, PMID 7918629, PMID 9083101, PMID 14702039

Pathway: Phosphatidylcholine Biosynthesis PC(9D5/11D5) (SMP0030278, PW031160)